Organism: Homo sapiens
Source: CollecTRI2
Regulator class: DNA-binding transcription factor
Content: signed links from curated resources and from text mining of abstracts (ExTRI2); counts in brackets are statements of an increase or a decrease

Activated targets (29):
- PITX2 (paired like homeodomain 2): ExTRI2; PMID 25511461, 16835440
- MIXL1 (Mix paired-like homeobox): ExTRI2, TFactS, NTNU Curated (3 up, 4 down); PMID 15982639, 17568773, 18336814, 12095687
- HNF4A (hepatocyte nuclear factor 4 alpha): ExTRI2; PMID 34435364
- SNAI1 (snail family transcriptional repressor 1): ExTRI2; PMID 34090445
- MMP2 (matrix metallopeptidase 2): ExTRI2; PMID 34090445
- FOXA2 (forkhead box A2): ExTRI2, GEREDB; PMID 11358869
- FAM162A (family with sequence similarity 162 member A): ExTRI2; PMID 37097350
- CTNNB1 (catenin beta 1): ExTRI2 (2 up, 0 down); PMID 26770350, 34090445
- LGR4 (leucine rich repeat containing G protein-coupled receptor 4): ExTRI2; PMID 18331719
- MTOR (mechanistic target of rapamycin kinase): ExTRI2; PMID 35255005
- MYC (MYC proto-oncogene, bHLH transcription factor): ExTRI2; PMID 26770350
- BAX (BCL2 associated X, apoptosis regulator): ExTRI2; PMID 37097350
- LMO1 (LIM domain only 1): ExTRI2; PMID 18331719
- CCND1 (cyclin D1): ExTRI2 (2 up, 0 down); PMID 34090445, 26770350
- SNAI2 (snail family transcriptional repressor 2): ExTRI2; PMID 34090445
- CDH2 (cadherin 2): ExTRI2; PMID 34090445
- FGF8 (fibroblast growth factor 8): ExTRI2; PMID 18331719
- VIM (vimentin): ExTRI2; PMID 34090445
- SMAD2 (SMAD family member 2): ExTRI2; PMID 31582430
- HAS2 (hyaluronan synthase 2): ExTRI2; PMID 30282636
- NODAL (nodal growth differentiation factor): ExTRI2, TFactS, GEREDB (3 up, 0 down); PMID 12642485, 20227405, 17038485, 25511461, 15084457, 12091315, 10678167
- PARD3 (par-3 family cell polarity regulator): ExTRI2; PMID 10620018
- HESX1 (HESX homeobox 1): ExTRI2; PMID 18331719
- GSK3B (glycogen synthase kinase 3 beta): ExTRI2; PMID 34090445
- CXCR4 (C-X-C motif chemokine receptor 4): ExTRI2, NTNU Curated; PMID 20043076
- ALDH3A2 (aldehyde dehydrogenase 3 family member A2): ExTRI2; PMID 30282636
- GSC (goosecoid homeobox): ExTRI2, TFactS (3 up, 0 down); PMID 9702197, 17568773
- MEF2C (myocyte enhancer factor 2C): ExTRI2, TFactS, GOA (2 up, 0 down); PMID 15363409
- SERPINE1 (serpin family E member 1): ExTRI2; PMID 15750622

Repressed targets (7):
- LEFTY2 (left-right determination factor 2): ExTRI2, TFactS (1 up, 1 down); PMID 25511461, 10678167
- KDR (kinase insert domain receptor): NTNU Curated (0 up, 2 down); PMID 17306248
- ESR1 (estrogen receptor 1): ExTRI2 (0 up, 5 down); PMID 25482028, 19711044
- FXN (frataxin): ExTRI2 (0 up, 2 down); PMID 30464193
- AR (androgen receptor): ExTRI2, TRRUST (0 up, 4 down); PMID 16120611
- CDH1 (cadherin 1): ExTRI2 (0 up, 2 down); PMID 30594391, 34090445
- TGFBR1 (transforming growth factor beta receptor 1): GEREDB; PMID 11517165

Targets with no sign in the literature, given a positive sign by the database's default rules (5):
- CER1 (cerberus 1, DAN family BMP antagonist): ExTRI2; PMID 16596263
- ETV2 (ETS variant transcription factor 2): ExTRI2; PMID 28912455
- COQ2 (coenzyme Q2, polyprenyltransferase): ExTRI2; PMID 36568976
- COL1A2 (collagen type I alpha 2 chain): ExTRI2; PMID 17711636
- CTCF (CCCTC-binding factor): TRRUST; PMID 19956589

Regulator: FOXH1 (forkhead box H1)
